cyclopentenone
Homo sapiens, Comparative Toxicogenomics Database, MeSH C013905

Cyclopentenone results in increased expression of:
- CDKN1B (PMID 16061222)

Cyclopentenone results in decreased phosphorylation of protein:
- RB1 (PMID 16061222)

Interactions in context:
- cyclopentenone results in increased cleavage of and results in increased activity of CASP3 protein (PMID 18383863)
